CPD-17282 (cpd36054) in ModelSEED biochemistry

formula C20H29OR, charge 0; SMILES *C(=O)CCC/C=C\C/C=C\C/C=C\C/C=C\C/C=C\CC

Synonyms: (5Z,8Z,11Z,14Z,17Z)-eicosapentaenoyl-containing glycerolipid; a (5Z,8Z,11Z,14Z,17Z)-eicosapentaenoyl-containing glycerolipid; a [glycerolipid-eicosapentaenoate; a [glycerolipid]-(5Z,8Z,11Z,14Z,17Z)-eicosapentaenoate; a [glycerolipid]-(5Z,8Z,11Z,14Z,17Z)-icosa-5,8,11,14,17-pentaenoate; a [glycerolipid]-(5Z,8Z,11Z,14Z,17Z)-icosapentaenoate; a [glycerolipid]-(5Z,8Z,11Z,14Z,17Z)-icosapentaenoic acid; a [glycerolipid]-EPA

MetaCyc CPD-17282; ChEBI 90083

Formed in:
- O2 + 2 H+ + 2 FERROCYTOCHROME-B5 + CPD-17284 <=> 2 H2O + 2 FERRICYTOCHROME-B5 + CPD-17282 (rxn41022)
- O2 + 2 H+ + 2 FERROCYTOCHROME-B5 + CPD-17281 <=> 2 H2O + 2 FERRICYTOCHROME-B5 + CPD-17282 (rxn46327)
- O2 + 2 H+ + CPD-17281 + 2 Fe(II)-[cytochrome b5] <=> 2 H2O + CPD-17282 + 2 Fe(III)-[cytochrome b5] (rxn52244)
Consumed in:
- CoA + CPD-17282 <=> H+ + RH + eicosapentaenoyl CoA (rxn42041)
- H2O + CPD-17282 <=> 2 H+ + Eicosapentaenoic acid + RH (rxn43108)